Reaction: Glycine + 5-Formyltetrahydrofolate + SHMT <-> Enzyme-Glycine-5-Formyltetrahydrofolate complex (SABIO-RK)

Arabidopsis thaliana: glycine hydroxymethyltransferase (EC 2.1.2.1).
  - 5-Formyltetrahydrofolate + Glycine + SHMT => Enzyme-Glycine-5-Formyltetrahydrofolate complex; rate law Competitive inhibition; 30 °C; concentration(SHMT) 5e-06 M, Ki(Pemetrexed) 9.51e-05 ± 9.3e-06 M, concentration(Glycine) 0.01 M, concentration(Pemetrexed) 0 to 0.0005 M, concentration(5-Formyltetrahydrofolate) 0 to 0.0005 M
Arabidopsis thaliana: glycine hydroxymethyltransferase (EC 2.1.2.1), SHM4 (O23254). Source: Structural basis of methotrexate and pemetrexed action on serine hydroxymethyltransferases revealed using plant models (PMID 31873125).
  - SHMT + 5-Formyltetrahydrofolate + Glycine => Enzyme-Glycine-5-Formyltetrahydrofolate complex; tissue leaf; inhibited by Methotrexate; rate law Competitive inhibition; 30 °C; concentration(SHMT) 5e-06 M, concentration(5-Formyltetrahydrofolate) 0 to 0.00025 M, concentration(Glycine) 0.01 M, Ki(Methotrexate) 0.0001793 ± 9.3e-06 M, concentration(Methotrexate) 0 to 0.0005 M
  - 5-Formyltetrahydrofolate + SHMT + Glycine => Enzyme-Glycine-5-Formyltetrahydrofolate complex; tissue leaf; concentration(SHMT) 5e-06 M, Kd(5-Formyltetrahydrofolate) 3.08e-06 ± 8.049e-07 M, concentration(5-Formyltetrahydrofolate) 0 to 0.00025 M, concentration(Glycine) 0.01 M
  - 5-Formyltetrahydrofolate + SHMT + Glycine => Enzyme-Glycine-5-Formyltetrahydrofolate complex; tissue leaf; concentration(5-Formyltetrahydrofolate) 0.00024 M, concentration(Glycine) 0 to 0.01 M, concentration(SHMT) 5e-06 M, Kd(Glycine) 1.088e-05 M
Arabidopsis thaliana: glycine hydroxymethyltransferase (EC 2.1.2.1), SHM2 (Q94C74). Source: Structural basis of methotrexate and pemetrexed action on serine hydroxymethyltransferases revealed using plant models (PMID 31873125).
  - 5-Formyltetrahydrofolate + Glycine + SHMT => Enzyme-Glycine-5-Formyltetrahydrofolate complex; tissue leaf; inhibited by Methotrexate; rate law Competitive inhibition; 30 °C; concentration(Methotrexate) 0 to 0.001 M, concentration(Glycine) 0.01 M, concentration(5-Formyltetrahydrofolate) 0 to 0.00025 M, Ki(Methotrexate) 0.00027 ± 6.25e-05 M, concentration(SHMT) 5e-06 M
  - 5-Formyltetrahydrofolate + SHMT + Glycine => Enzyme-Glycine-5-Formyltetrahydrofolate complex; tissue leaf; concentration(SHMT) 5e-06 M, concentration(5-Formyltetrahydrofolate) 0 to 0.00025 M, concentration(Glycine) 0.01 M, Kd(5-Formyltetrahydrofolate) 8.262e-06 ± 4.717e-06 M
  - Glycine + SHMT + 5-Formyltetrahydrofolate => Enzyme-Glycine-5-Formyltetrahydrofolate complex; tissue leaf; inhibited by Pemetrexed; rate law Competitive inhibition; 30 °C; concentration(Glycine) 0.01 M, concentration(5-Formyltetrahydrofolate) 0 to 0.00045 M, Ki(Pemetrexed) 0.0001194 ± 1.32e-05 M, concentration(SHMT) 5e-06 M, concentration(Pemetrexed) 0 to 0.00075 M
  - SHMT + Glycine + 5-Formyltetrahydrofolate => Enzyme-Glycine-5-Formyltetrahydrofolate complex; tissue leaf; concentration(SHMT) 5e-06 M, concentration(Glycine) 0 to 0.00025 M, concentration(5-Formyltetrahydrofolate) 0.00024 M, Kd(Glycine) 8.77e-06 M